MNXR142090: R06429

Reaction: dTDP-4-oxo-2,6-dideoxy-D-allose + NADP(+) = dTDP-2,6-dideoxy-D-glycero-hex-2-enos-4-ulose + 3 H(+) + NADPH
Mass and charge balanced.
Compounds:
- dTDP-4-oxo-2,6-dideoxy-D-allose (MNXM11453; chebi:29722), C16H24N2O14P2, charge 0, SMILES CC1=CN([C@H]2C[C@H](O)[C@@H](COP(=O)(O)OP(=O)(O)O[C@@H]3C[C@H](O)C(=O)[C@@H](C)O3)O2)C(=O)NC1=O
- NADP(+) (MNXM5; chebi:58349), C21H25N7O17P3, charge -3, SMILES NC(=O)C1=CC=C[N+]([C@@H]2O[C@H](COP(=O)([O-])OP(=O)([O-])OC[C@H]3O[C@@H](N4C=NC5=C4N=CN=C5N)[C@H](OP(=O)([O-])[O-])[C@@H]3O)[C@@H](O)[C@H]2O)=C1
- dTDP-2,6-dideoxy-D-glycero-hex-2-enos-4-ulose (MNXM162672; chebi:88119), C16H20N2O14P2, charge -2, SMILES CC1=CN([C@H]2C[C@H](O)[C@@H](COP(=O)([O-])OP(=O)([O-])O[C@@H]3C=C(O)C(=O)[C@@H](C)O3)O2)C(=O)NC1=O
- H(+) (MNXM1; mnx:PROTON), H, charge 1, SMILES [H+]
- NADPH (MNXM738702; chebi:57783), C21H26N7O17P3, charge -4, SMILES NC(=O)C1=CN([C@@H]2O[C@H](COP(=O)([O-])OP(=O)([O-])OC[C@H]3O[C@@H](N4C=NC5=C4N=CN=C5N)[C@H](OP(=O)([O-])[O-])[C@@H]3O)[C@@H](O)[C@H]2O)C=CC1
EC numbers: 1.17.1.-

The same reaction in each source database:
- ModelSEED rxn04291 (R06429): NADPH + H+ + dTDP 1-ester with (6R)-5,6-dihydro-4-hydroxy-6-methyl-5-oxo-2H-pyran = NADP + dTDP-4-oxo-2,6-dideoxy-D-allose
- ModelSEED rxn37170 (dTDP-(2R,6S)-6-hydroxy-2-methyl-3-oxo-3,6-dihydro-2H-pyran-4-olate 3-ketoreductase (dTDP-4-dehydro-2,6-dideoxy-alpha-D-allose-forming); RXN-12940.c.metaexp.NADP_NADPH): NADP + dTDP-4-dehydro-2,6-dideoxy-alpha-D-allose = NADPH + H+ + dTDP 1-ester with (6R)-5,6-dihydro-4-hydroxy-6-methyl-5-oxo-2H-pyran
